CENPX (Homo sapiens): relations recorded in Comparative Toxicogenomics Database
Gene-to-gene relations here were derived automatically, often by joining two papers through a shared chemical. They need not mean that one gene acts on the other.

CENPX has its expression controlled by INS [PMID 28628672]; PIK3CA [PMID 20453058].
CENPX is affected by (-)-demecolcine [PMID 23649840]; 3-isobutyl-1-methyl-7H-xanthine [PMID 28628672]; 4,4'-sulfonyldiphenol [PMID 28628672]; Lactic Acid [PMID 30851411]; aflatoxin B1 [PMID 30157460]; benzo[a]pyrene [PMID 30157460]; bis(2-ethylhexyl) phthalate [PMID 31163220]; bisphenol A [PMID 28628672, 29275510]; bisphenol F [PMID 28628672]; cobalt dichloride [PMID 19376846]; dexamethasone [PMID 28628672]; diazinon [PMID 22964155]; dioxygen [PMID 26516004]; indometacin [PMID 28628672]; quercetin [PMID 21632981]; sodium arsenite [PMID 29361514, 34032870]; sunitinib [PMID 31533062]; valproic acid [PMID 25979313, 29154799].